Class: ion channel

Ligands:
1. Hg2+ (inhibitor, non-selective; human)

Target: AQP5
Family: Aquaporins
Genes: human AQP5; mouse Aqp5; rat Aqp5